Aldosterone-regulated sodium reabsorption
KEGG reference pathway map04960
Class: Organismal Systems > Excretory system

Sodium transport across the tight epithelia of Na+ reabsorbing tissues such as the distal part of the kidney nephron and colon is the major factor determining total-body Na+ levels, and thus, long-term blood pressure. Aldosterone plays a major role in sodium and potassium metabolism by binding to epithelial mineralocorticoid receptors (MR) in the renal collecting duct cells localized in the distal nephron, promoting sodium resorption and potassium excretion. Aldosterone enters a target cell and binds MR, which translocates into the nucleus and regulates gene transcription. Activation of MR leads to increased expression of Sgk-1, which phosphorylates Nedd4-2, an ubiquitin-ligase which targets ENAC to proteosomal degradation. Phosphorylated Nedd4-2 dissociates from ENAC, increasing its apical membrane abundance. Activation of MR also leads to increased expression of Na+/K+-ATPase, thus causing a net increase in sodium uptake from the renal filtrate. The specificity of MR for aldosterone is provided by 11beta-HSD2 by the rapid conversion of cortisol to cortisone in renal cortical collecting duct cells. Recently, besides genomic effects mediated by activated MR, rapid aldosterone actions that are independent of translation and transcription have been documented.

## Interactions and regulation
- Cortisol changes state to Cortisone.
- Cortisol activates NR3C2.
- NR3C2 induces expression of SCNN1A/SCNN1B/SCNN1G, SGK1, KRAS, FXYD4 and ATP1A/ATP1B/FXYD2.
- SGK1 activates KCNJ1.
- SGK1 inhibits NEDD4L by phosphorylation.
- NEDD4L ubiquitinates SCNN1A/SCNN1B/SCNN1G.
- KRAS indirectly activates PIK3R1_2_3/PIK3CA_B_D.
- PIK3R1_2_3/PIK3CA_B_D activates Phosphatidylinositol-3,4,5-trisphosphate.
- Phosphatidylinositol-3,4,5-trisphosphate activates PDPK1.
- PDPK1 activates SGK1 by phosphorylation.
- Aldosterone activates NR3C2.
- SFN binds NEDD4L.
- INS activates INSR.
- INSR activates IRS1.
- IRS1 activates PIK3R1_2_3/PIK3CA_B_D.
- IGF1 activates INSR.

## Orthologs on the map
- corticosteroid 11-beta-dehydrogenase isozyme 2 (HSD11B2, K00071) [EC 1.1.1.-]: human HSD11B2
- phosphatidylinositol-4,5-bisphosphate 3-kinase catalytic subunit alpha/beta/delta (PIK3CA_B_D, K00922) [EC 2.7.1.153]: human PIK3CA, PIK3CB, PIK3CD, PIK3CG
- sodium/potassium-transporting ATPase subunit gamma (FXYD domain-containing ion transport regulator 2) (FXYD2, ATP1G1, K01538): human FXYD2
- sodium/potassium-transporting ATPase subunit alpha (ATP1A, K01539) [EC 7.2.2.13]: human ATP1A1, ATP1A2, ATP1A3, ATP1A4
- sodium/potassium-transporting ATPase subunit beta (ATP1B, CD298, K01540): human ATP1B4, ATP1B1, ATP1B2, ATP1B3
- phosphoinositide-3-kinase regulatory subunit alpha/beta/delta (PIK3R1_2_3, K02649): human P3R3URF-PIK3R3, PIK3R5, PIK3R1, PIK3R2, PIK3R3
- classical protein kinase C alpha type (PRKCA, K02677) [EC 2.7.11.13]: human PRKCA, PRKCB, PRKCG; budding yeast PKC1
- mitogen-activated protein kinase 1/3 (ERK, MAPK1_3, K04371) [EC 2.7.11.24]: human MAPK1, MAPK3; budding yeast FUS3, KSS1
- insulin (INS, K04526): human INS
- insulin receptor (INSR, CD220, K04527) [EC 2.7.10.1]: human INSR
- amiloride-sensitive sodium channel subunit alpha (SCNN1A, ENACA, K04824): human SCNN1A
- amiloride-sensitive sodium channel subunit beta (SCNN1B, ENACB, K04825): human SCNN1B
- amiloride-sensitive sodium channel subunit gamma (SCNN1G, ENACG, K04827): human SCNN1G
- potassium inwardly-rectifying channel subfamily J member 1 (KCNJ1, KIR1.1, K04995): human KCNJ1
- insulin-like growth factor 1 (IGF1, K05459): human IGF1
- 3-phosphoinositide dependent protein kinase-1 (PDPK1, K06276) [EC 2.7.11.1]: human PDPK1; budding yeast PKH3, PKH1, PKH2
- stratifin (SFN, K06644): human SFN
- GTPase KRas (KRAS, KRAS2, K07827): human KRAS; budding yeast RAS2, RAS1
- mineralocorticoid receptor (NR3C2, MR, K08555): human NR3C2
- serum/glucocorticoid-regulated kinase 1 (SGK1, K13302) [EC 2.7.11.1]: human SGK1
- E3 ubiquitin-protein ligase NEDD4-like (NEDD4L, K13305) [EC 2.3.2.26]: human NEDD4L
- sodium/hydrogen exchange regulatory cofactor NHE-RF2 (SLC9A3R2, NHERF2, K13358): human NHERF2
- FXYD domain containing ion transport regulator 4 (FXYD4, CHIF, K13359): human FXYD4
- insulin receptor substrate 1 (IRS1, K16172): human IRS1
- classical protein kinase C beta type (PRKCB, K19662) [EC 2.7.11.13]: human PRKCB
- classical protein kinase C gamma type (PRKCG, K19663) [EC 2.7.11.13]: human PRKCG

## Compounds
- Potassium cation (C00238)
- 3',5'-Cyclic AMP (C00575)
- Cl- (C00698)
- Cortisol (C00735)
- Cortisone (C00762)
- Sodium cation (C01330)
- Aldosterone (C01780)
- Phosphatidylinositol-3,4,5-trisphosphate (C05981)

## Related pathways
- Steroid hormone biosynthesis (map00140)
- Ubiquitin mediated proteolysis (map04120)
- Tight junction (map04530)

## References
- Connell JM and Davies E. The new biology of aldosterone. J Endocrinol 186:1-20 (2005) doi:10.1677/joe.1.06017
- Booth RE et al. Aldosterone. Adv Physiol Educ 26:8-20 (2002) doi:10.1152/advan.00123.2015
- Lee IH et al. Regulation of epithelial Na+ channels by aldosterone: role of Sgk1. Clin Exp Pharmacol Physiol 35:235-41 (2008) doi:10.1111/j.1440-1681.2007.04844.x
- Viengchareun S et al. The mineralocorticoid receptor: insights into its molecular and (patho)physiological biology. Nucl Recept Signal 5:e012 (2007) doi:10.1621/nrs.05012
- Fuller PJ and Young MJ. Mechanisms of mineralocorticoid action. Hypertension 46:1227-35 (2005) doi:10.1161/01.HYP.0000193502.77417.17
- Verrey F et al. SGK1: aldosterone-induced relay of Na+ transport regulation in distal kidney nephron cells. Cell Physiol Biochem 13:21-8 (2003) doi:10.1159/000070246
- Pearce D and Kleyman TR. Salt, sodium channels, and SGK1. J Clin Invest 117:592-5 (2007) doi:10.1172/JCI31538
- Grossmann C and Gekle M. New aspects of rapid aldosterone signaling. Mol Cell Endocrinol 308:53-62 (2009) doi:10.1016/j.mce.2009.02.005
- Vallon V et al. Role of Sgk1 in salt and potassium homeostasis. Am J Physiol Regul Integr Comp Physiol 288:R4-10 (2005) doi:10.1152/ajpregu.00369.2004
- Rogerson FM et al. Dissecting mineralocorticoid receptor structure and function. J Steroid Biochem Mol Biol 85:389-96 (2003) doi:10.1016/S0960-0760(03)00200-0
- Wang J et al. SGK integrates insulin and mineralocorticoid regulation of epithelial sodium transport. Am J Physiol Renal Physiol 280:F303-13 (2001) doi:10.1152/ajprenal.2001.280.2.F303
- Good DW. Nongenomic actions of aldosterone on the renal tubule. Hypertension 49:728-39 (2007) doi:10.1161/01.HYP.0000259797.48382.b2
- PubMed ids linked to this entry: 11208606, 11850323, 12649599, 12943727, 15590995, 16002531, 16286565, 17309947, 17332888, 18174920, 18197893, 19549592
